Airway smooth muscle as a target of asthma therapy: history and new directions
Airway smooth muscle as a target of asthma therapy: history and new directions. Luke J Janssen, et al. Respir Res. 2006;7(1):123-123. PMC1592490, F3

The non-specific nature of airway hyperreactivity and a convergent signalling pathway for spasmogens: hope for a novel therapy for asthma? ASM receives diverse excitatory inputs from the innervation, inflammatory cells, and the epithelium, all of which act through distinct receptors, but a common signalling pathway. In asthma, the smooth muscle exhibits increased sensitivity to a wide range of excitatory stimuli. The non-specific nature of airway hyperreactivity suggests that some post-receptor mechanism(s) within the smooth muscle per se is altered. Spasmogens act through a convergent signalling pathway involving Ca2+-handling and RhoA.
